RHEA:42908: 23S rRNA (uracil(1939)-C(5))-methyltransferase

Enzyme classification: EC 2.1.1.190, 23S rRNA (uracil(1939)-C(5))-methyltransferase
Equation: uridine(1939) in 23S rRNA + S-adenosyl-L-methionine = 5-methyluridine(1939) in 23S rRNA + S-adenosyl-L-homocysteine + H(+)
Left side:
- uridine(1939) in 23S rRNA: GENERIC:10279; reactive part UMP residue (CHEBI:65315, position 1939)
- S-adenosyl-L-methionine [S-adenosyl-L-methionine zwitterion]: CHEBI:59789; formula C15H23N6O5S, charge 1; SMILES C[S+](CC[C@H]([NH3+])C(=O)[O-])C[C@H]1O[C@@H](n2cnc3c(N)ncnc32)[C@H](O)[C@@H]1O
Right side:
- 5-methyluridine(1939) in 23S rRNA: GENERIC:10278; reactive part 5-methyluridine 5'-phosphate residue (CHEBI:74447, position 1939)
- S-adenosyl-L-homocysteine [S-adenosyl-L-homocysteine zwitterion]: CHEBI:57856; formula C14H20N6O5S, charge 0; SMILES Nc1ncnc2c1ncn2[C@@H]1O[C@H](CSCC[C@H]([NH3+])C(=O)[O-])[C@@H](O)[C@H]1O
- H(+) [hydron]: CHEBI:15378; formula H, charge 1; SMILES [H+]
Reaction SMILES (left to right): *O[C@H]1[C@@H](O)[C@H](N2C=CC(=O)NC2=O)O[C@@H]1COP(*)(=O)[O-].C[S+](CC[C@H]([NH3+])C(=O)[O-])C[C@H]1O[C@@H](N2C=NC3=C2N=CN=C3N)[C@H](O)[C@@H]1O>>*O[C@H]1[C@@H](O)[C@H](N2C=C(C)C(=O)NC2=O)O[C@@H]1COP(*)(=O)[O-].NC1=NC=NC2=C1N=CN2[C@@H]1O[C@H](CSCC[C@H]([NH3+])C(=O)[O-])[C@@H](O)[C@H]1O.[H+]
Status: approved, chemically balanced.
Cross-references: EcoCyc RXN-11601; MetaCyc RXN-11601
Specific form of: a uridine in RNA + S-adenosyl-L-methionine = a 5-methyluridine in RNA + S-adenosyl-L-homocysteine + H(+) (RHEA:69867)

Enzymes curated in Swiss-Prot (163 proteins, 163 organisms):
- Bacillus subtilis (strain 168): rlmCD, 23S rRNA (uracil-C(5))-methyltransferase RlmCD (O31503; experimental; PMID:21824914)
- Escherichia coli (strain K12): rlmD, 23S rRNA (uracil(1939)-C(5))-methyltransferase RlmD (P55135; experimental; PMID:11779873, PMID:12907714)
- Acidithiobacillus ferrooxidans (strain ATCC 23270 / DSM 14882 / CIP 104768 / NCIMB 8455) (Ferrobacillus ferrooxidans (strain ATCC 23270)): rlmD, 23S rRNA (uracil(1939)-C(5))-methyltransferase RlmD (B7J921; by sequence model)
- Acidithiobacillus ferrooxidans (strain ATCC 53993 / BNL-5-31) (Leptospirillum ferrooxidans (ATCC 53993)): rlmD, 23S rRNA (uracil(1939)-C(5))-methyltransferase RlmD (B5EPA4; by sequence model)
- Acidovorax sp. (strain JS42): rlmD, 23S rRNA (uracil(1939)-C(5))-methyltransferase RlmD (A1W8J9; by sequence model)
- Acinetobacter baumannii (strain AB0057): rlmD, 23S rRNA (uracil(1939)-C(5))-methyltransferase RlmD (B7I675; by sequence model)
- Acinetobacter baumannii (strain AB307-0294): rlmD, 23S rRNA (uracil(1939)-C(5))-methyltransferase RlmD (B7H018; by sequence model)
- Acinetobacter baumannii (strain ACICU): rlmD, 23S rRNA (uracil(1939)-C(5))-methyltransferase RlmD (B2HTF7; by sequence model)
- Acinetobacter baumannii (strain AYE): rlmD, 23S rRNA (uracil(1939)-C(5))-methyltransferase RlmD (B0V5N2; by sequence model)
- Acinetobacter baumannii (strain SDF): rlmD, 23S rRNA (uracil(1939)-C(5))-methyltransferase RlmD (B0VKL3; by sequence model)
- Acinetobacter baylyi (strain ATCC 33305 / BD413 / ADP1): rlmD, 23S rRNA (uracil(1939)-C(5))-methyltransferase RlmD (Q6F847; by sequence model)
- Aeromonas hydrophila subsp. hydrophila (strain ATCC 7966 / DSM 30187 / BCRC 13018 / CCUG 14551 / JCM 1027 / KCTC 2358 / NCIMB 9240 / NCTC 8049): rlmD, 23S rRNA (uracil(1939)-C(5))-methyltransferase RlmD (A0KGG9; by sequence model)
- Aeromonas salmonicida (strain A449): rlmD, 23S rRNA (uracil(1939)-C(5))-methyltransferase RlmD (A4SRC5; by sequence model)
- Albidiferax ferrireducens (strain ATCC BAA-621 / DSM 15236 / T118) (Rhodoferax ferrireducens): rlmD, 23S rRNA (uracil(1939)-C(5))-methyltransferase RlmD (Q21UR3; by sequence model)
- Alcanivorax borkumensis (strain ATCC 700651 / DSM 11573 / NCIMB 13689 / SK2): rlmD, 23S rRNA (uracil(1939)-C(5))-methyltransferase RlmD (Q0VP26; by sequence model)
- Aliivibrio fischeri (strain ATCC 700601 / ES114) (Vibrio fischeri): rlmD, 23S rRNA (uracil(1939)-C(5))-methyltransferase RlmD (Q5E320; by sequence model)
- Aliivibrio fischeri (strain MJ11) (Vibrio fischeri): rlmD, 23S rRNA (uracil(1939)-C(5))-methyltransferase RlmD (B5FAG4; by sequence model)
- Aliivibrio salmonicida (strain LFI1238) (Vibrio salmonicida (strain LFI1238)): rlmD, 23S rRNA (uracil(1939)-C(5))-methyltransferase RlmD (B6EKM3; by sequence model)
- Alkalilimnicola ehrlichii (strain ATCC BAA-1101 / DSM 17681 / MLHE-1): rlmD, 23S rRNA (uracil(1939)-C(5))-methyltransferase RlmD (Q0A8Y4; by sequence model)
- Alteromonas mediterranea (strain DSM 17117 / CIP 110805 / LMG 28347 / Deep ecotype): rlmD, 23S rRNA (uracil(1939)-C(5))-methyltransferase RlmD (F2GA29; by sequence model)
- Alteromonas naphthalenivorans: rlmD, 23S rRNA (uracil(1939)-C(5))-methyltransferase RlmD (F5ZEI8; by sequence model)
- Aromatoleum aromaticum (strain DSM 19018 / LMG 30748 / EbN1) (Azoarcus sp. (strain EbN1)): rlmD, 23S rRNA (uracil(1939)-C(5))-methyltransferase RlmD (Q5P841; by sequence model)
- Azoarcus olearius: rlmD, 23S rRNA (uracil(1939)-C(5))-methyltransferase RlmD (A1K4G2; by sequence model)
- Bordetella avium (strain 197N): rlmD, 23S rRNA (uracil(1939)-C(5))-methyltransferase RlmD (Q2L016; by sequence model)
- Bordetella bronchiseptica (strain ATCC BAA-588 / NCTC 13252 / RB50) (Alcaligenes bronchisepticus): rlmD, 23S rRNA (uracil(1939)-C(5))-methyltransferase RlmD (Q7WI42; by sequence model)
- Bordetella parapertussis (strain 12822 / ATCC BAA-587 / NCTC 13253): rlmD, 23S rRNA (uracil(1939)-C(5))-methyltransferase RlmD (Q7W676; by sequence model)
- Bordetella pertussis (strain Tohama I / ATCC BAA-589 / NCTC 13251): rlmD, 23S rRNA (uracil(1939)-C(5))-methyltransferase RlmD (Q7VXM6; by sequence model)
- Burkholderia ambifaria (strain ATCC BAA-244 / DSM 16087 / CCUG 44356 / LMG 19182 / AMMD) (Burkholderia cepacia (strain AMMD)): rlmD, 23S rRNA (uracil(1939)-C(5))-methyltransferase RlmD (Q0BEW2; by sequence model)
- Burkholderia cenocepacia (strain HI2424): rlmD, 23S rRNA (uracil(1939)-C(5))-methyltransferase RlmD (A0K7U1; by sequence model)
- Burkholderia lata (strain ATCC 17760 / DSM 23089 / LMG 22485 / NCIMB 9086 / R18194 / 383): rlmD, 23S rRNA (uracil(1939)-C(5))-methyltransferase RlmD (Q39FQ4; by sequence model)
- Burkholderia mallei (strain ATCC 23344): rlmD, 23S rRNA (uracil(1939)-C(5))-methyltransferase RlmD (Q62JV9; by sequence model)
- Burkholderia orbicola (strain AU 1054): rlmD, 23S rRNA (uracil(1939)-C(5))-methyltransferase RlmD (Q1BGX9; by sequence model)
- Burkholderia pseudomallei (strain 1710b): rlmD, 23S rRNA (uracil(1939)-C(5))-methyltransferase RlmD (Q3JRP8; by sequence model)
- Burkholderia pseudomallei (strain K96243): rlmD, 23S rRNA (uracil(1939)-C(5))-methyltransferase RlmD (Q63UT8; by sequence model)
- Burkholderia thailandensis (strain ATCC 700388 / DSM 13276 / CCUG 48851 / CIP 106301 / E264): rlmD, 23S rRNA (uracil(1939)-C(5))-methyltransferase RlmD (Q2SWE9; by sequence model)
- Cellvibrio japonicus (strain Ueda107) (Pseudomonas fluorescens subsp. cellulosa): rlmD, 23S rRNA (uracil(1939)-C(5))-methyltransferase RlmD (B3PL62; by sequence model)
- Chromobacterium violaceum (strain ATCC 12472 / DSM 30191 / JCM 1249 / CCUG 213 / NBRC 12614 / NCIMB 9131 / NCTC 9757 / MK): rlmD, 23S rRNA (uracil(1939)-C(5))-methyltransferase RlmD (Q7NWP9; by sequence model)
- Chromohalobacter israelensis (strain ATCC BAA-138 / DSM 3043 / CIP 106854 / NCIMB 13768 / 1H11) (Chromohalobacter salexigens): rlmD, 23S rRNA (uracil(1939)-C(5))-methyltransferase RlmD (Q1QX18; by sequence model)
- Citrobacter koseri (strain ATCC BAA-895 / CDC 4225-83 / SGSC4696): rlmD, 23S rRNA (uracil(1939)-C(5))-methyltransferase RlmD (A8ANZ1; by sequence model)
- Colwellia psychrerythraea (strain 34H / ATCC BAA-681) (Vibrio psychroerythus): rlmD, 23S rRNA (uracil(1939)-C(5))-methyltransferase RlmD (Q47WQ1; by sequence model)
- Cronobacter sakazakii (strain ATCC BAA-894) (Enterobacter sakazakii): rlmD, 23S rRNA (uracil(1939)-C(5))-methyltransferase RlmD (A7MQZ8; by sequence model)
- Cupriavidus metallidurans (strain ATCC 43123 / DSM 2839 / NBRC 102507 / CH34) (Ralstonia metallidurans): rlmD, 23S rRNA (uracil(1939)-C(5))-methyltransferase RlmD (Q1LLI5; by sequence model)
- Cupriavidus necator (strain ATCC 17699 / DSM 428 / KCTC 22496 / NCIMB 10442 / H16 / Stanier 337) (Ralstonia eutropha): rlmD, 23S rRNA (uracil(1939)-C(5))-methyltransferase RlmD (Q0K956; by sequence model)
- Cupriavidus pinatubonensis (strain JMP 134 / LMG 1197) (Cupriavidus necator (strain JMP 134)): rlmD, 23S rRNA (uracil(1939)-C(5))-methyltransferase RlmD (Q46ZH7; by sequence model)
- Dechloromonas aromatica (strain RCB): rlmD, 23S rRNA (uracil(1939)-C(5))-methyltransferase RlmD (Q47HS4; by sequence model)
- Dichelobacter nodosus (strain VCS1703A): rlmD, 23S rRNA (uracil(1939)-C(5))-methyltransferase RlmD (A5EXR9; by sequence model)
- Edwardsiella ictaluri (strain 93-146): rlmD, 23S rRNA (uracil(1939)-C(5))-methyltransferase RlmD (C5B8X6; by sequence model)
- Enterobacter sp. (strain 638): rlmD, 23S rRNA (uracil(1939)-C(5))-methyltransferase RlmD (A4WDX1; by sequence model)
- Erwinia tasmaniensis (strain DSM 17950 / CFBP 7177 / CIP 109463 / NCPPB 4357 / Et1/99): rlmD, 23S rRNA (uracil(1939)-C(5))-methyltransferase RlmD (B2VFZ2; by sequence model)
- Escherichia coli (strain UTI89 / UPEC): rlmD, 23S rRNA (uracil(1939)-C(5))-methyltransferase RlmD (Q1R7Q7; by sequence model)
- Escherichia coli O157:H7: rlmD, 23S rRNA (uracil(1939)-C(5))-methyltransferase RlmD (Q8XED8; by sequence model)
- Escherichia coli O1:K1 / APEC: rlmD, 23S rRNA (uracil(1939)-C(5))-methyltransferase RlmD (A1AEX2; by sequence model)
- Escherichia coli O6:H1 (strain CFT073 / ATCC 700928 / UPEC): rlmD, 23S rRNA (uracil(1939)-C(5))-methyltransferase RlmD (Q8FEG6; by sequence model)
- Escherichia coli O6:K15:H31 (strain 536 / UPEC): rlmD, 23S rRNA (uracil(1939)-C(5))-methyltransferase RlmD (Q0TE74; by sequence model)
- Ferrimonas balearica (strain DSM 9799 / CCM 4581 / KCTC 23876 / PAT): rlmD, 23S rRNA (uracil(1939)-C(5))-methyltransferase RlmD (E1SSZ4; by sequence model)
- Francisella tularensis subsp. holarctica (strain LVS): rlmD, 23S rRNA (uracil(1939)-C(5))-methyltransferase RlmD (Q2A275; by sequence model)
- Francisella tularensis subsp. holarctica (strain OSU18): rlmD, 23S rRNA (uracil(1939)-C(5))-methyltransferase RlmD (Q0BKU7; by sequence model)
- Francisella tularensis subsp. novicida (strain ATCC 15482 / CCUG 33449 / U112): rlmD, 23S rRNA (uracil(1939)-C(5))-methyltransferase RlmD (A0Q5J5; by sequence model)
- Francisella tularensis subsp. tularensis (strain FSC 198): rlmD, 23S rRNA (uracil(1939)-C(5))-methyltransferase RlmD (Q14IC3; by sequence model)
- Francisella tularensis subsp. tularensis (strain SCHU S4 / Schu 4): rlmD, 23S rRNA (uracil(1939)-C(5))-methyltransferase RlmD (Q5NGX1; by sequence model)
- Haemophilus ducreyi (strain 35000HP / ATCC 700724): rlmD, 23S rRNA (uracil(1939)-C(5))-methyltransferase RlmD (Q7VKU9; by sequence model)
- Haemophilus influenzae (strain 86-028NP): rlmD, 23S rRNA (uracil(1939)-C(5))-methyltransferase RlmD (Q4QNK7; by sequence model)
- Haemophilus influenzae (strain ATCC 51907 / DSM 11121 / KW20 / Rd): rlmD, 23S rRNA (uracil(1939)-C(5))-methyltransferase RlmD (P44643; by sequence model)
- Haemophilus parainfluenzae (strain T3T1): rlmD, 23S rRNA (uracil(1939)-C(5))-methyltransferase RlmD (E1W218; by sequence model)
- Hahella chejuensis (strain KCTC 2396): rlmD, 23S rRNA (uracil(1939)-C(5))-methyltransferase RlmD (Q2SL27; by sequence model)
- Halomonas elongata (strain ATCC 33173 / DSM 2581 / NBRC 15536 / NCIMB 2198 / 1H9): rlmD, 23S rRNA (uracil(1939)-C(5))-methyltransferase RlmD (E1V4F9; by sequence model)
- Histophilus somni (strain 129Pt) (Haemophilus somnus): rlmD, 23S rRNA (uracil(1939)-C(5))-methyltransferase RlmD (Q0I127; by sequence model)
- Hydrogenovibrio crunogenus (strain DSM 25203 / XCL-2) (Thiomicrospira crunogena): rlmD, 23S rRNA (uracil(1939)-C(5))-methyltransferase RlmD (Q31DJ1; by sequence model)
- Idiomarina loihiensis (strain ATCC BAA-735 / DSM 15497 / L2-TR): rlmD, 23S rRNA (uracil(1939)-C(5))-methyltransferase RlmD (Q5R111; by sequence model)
- Klebsiella pneumoniae subsp. pneumoniae (strain ATCC 700721 / MGH 78578): rlmD, 23S rRNA (uracil(1939)-C(5))-methyltransferase RlmD (A6TD57; by sequence model)
- Klebsiella variicola (strain 342) (Klebsiella pneumoniae): rlmD, 23S rRNA (uracil(1939)-C(5))-methyltransferase RlmD (B5XV15; by sequence model)
- Legionella pneumophila (strain Corby): rlmD, 23S rRNA (uracil(1939)-C(5))-methyltransferase RlmD (A5IBU7; by sequence model)
- Legionella pneumophila (strain Lens): rlmD, 23S rRNA (uracil(1939)-C(5))-methyltransferase RlmD (Q5WW81; by sequence model)
- Legionella pneumophila (strain Paris): rlmD, 23S rRNA (uracil(1939)-C(5))-methyltransferase RlmD (Q5X5A8; by sequence model)
- Legionella pneumophila subsp. pneumophila (strain Philadelphia 1 / ATCC 33152 / DSM 7513): rlmD, 23S rRNA (uracil(1939)-C(5))-methyltransferase RlmD (Q5ZVI4; by sequence model)
- Mannheimia succiniciproducens (strain KCTC 0769BP / MBEL55E): rlmD, 23S rRNA (uracil(1939)-C(5))-methyltransferase RlmD (Q65W13; by sequence model)
- Marinobacter nauticus (strain ATCC 700491 / DSM 11845 / VT8) (Marinobacter aquaeolei): rlmD, 23S rRNA (uracil(1939)-C(5))-methyltransferase RlmD (A1U2U9; by sequence model)
- Marinomonas mediterranea (strain ATCC 700492 / JCM 21426 / NBRC 103028 / MMB-1): rlmD, 23S rRNA (uracil(1939)-C(5))-methyltransferase RlmD (F2JTX5; by sequence model)
- Marinomonas posidonica (strain CECT 7376 / NCIMB 14433 / IVIA-Po-181): rlmD, 23S rRNA (uracil(1939)-C(5))-methyltransferase RlmD (F6CY50; by sequence model)
- Marinomonas sp. (strain MWYL1): rlmD, 23S rRNA (uracil(1939)-C(5))-methyltransferase RlmD (A6VUQ2; by sequence model)
- Methylobacillus flagellatus (strain ATCC 51484 / DSM 6875 / VKM B-1610 / KT): rlmD, 23S rRNA (uracil(1939)-C(5))-methyltransferase RlmD (Q1H069; by sequence model)
- Methylococcus capsulatus (strain ATCC 33009 / NCIMB 11132 / Bath): rlmD, 23S rRNA (uracil(1939)-C(5))-methyltransferase RlmD (Q606W5; by sequence model)
- Neisseria lactamica (strain 020-06): rlmD, 23S rRNA (uracil(1939)-C(5))-methyltransferase RlmD (E4ZBM0; by sequence model)
- Nitrosococcus oceani (strain ATCC 19707 / BCRC 17464 / JCM 30415 / NCIMB 11848 / C-107): rlmD, 23S rRNA (uracil(1939)-C(5))-methyltransferase RlmD (Q3JCY2; by sequence model)
- Nitrosospira multiformis (strain ATCC 25196 / NCIMB 11849 / C 71): rlmD, 23S rRNA (uracil(1939)-C(5))-methyltransferase RlmD (Q2Y6W3; by sequence model)
- Paraburkholderia xenovorans (strain LB400): rlmD, 23S rRNA (uracil(1939)-C(5))-methyltransferase RlmD (Q13Z67; by sequence model)
- Paracidovorax citrulli (strain AAC00-1) (Acidovorax citrulli): rlmD, 23S rRNA (uracil(1939)-C(5))-methyltransferase RlmD (A1TSE0; by sequence model)
- Pasteurella multocida (strain Pm70): rlmD, 23S rRNA (uracil(1939)-C(5))-methyltransferase RlmD (Q9CJX3; by sequence model)
- Pectobacterium atrosepticum (strain SCRI 1043 / ATCC BAA-672) (Erwinia carotovora subsp. atroseptica): rlmD, 23S rRNA (uracil(1939)-C(5))-methyltransferase RlmD (Q6D178; by sequence model)
- Pectobacterium carotovorum subsp. carotovorum (strain PC1): rlmD, 23S rRNA (uracil(1939)-C(5))-methyltransferase RlmD (C6DDJ9; by sequence model)
- Photobacterium angustum (strain S14 / CCUG 15956) (Vibrio sp. (strain S14 / CCUG 15956)): rlmD, 23S rRNA (uracil(1939)-C(5))-methyltransferase RlmD (P55136)
- Photobacterium profundum (strain SS9): rlmD, 23S rRNA (uracil(1939)-C(5))-methyltransferase RlmD (Q6LMS7; by sequence model)
- Photorhabdus laumondii subsp. laumondii (strain DSM 15139 / CIP 105565 / TT01) (Photorhabdus luminescens subsp. laumondii): rlmD, 23S rRNA (uracil(1939)-C(5))-methyltransferase RlmD (Q7N839; by sequence model)
- Polaromonas naphthalenivorans (strain CJ2): rlmD, 23S rRNA (uracil(1939)-C(5))-methyltransferase RlmD (A1VQF1; by sequence model)
- Polaromonas sp. (strain JS666 / ATCC BAA-500): rlmD, 23S rRNA (uracil(1939)-C(5))-methyltransferase RlmD (Q128S1; by sequence model)
- Polynucleobacter necessarius subsp. necessarius (strain STIR1): rlmD, 23S rRNA (uracil(1939)-C(5))-methyltransferase RlmD (B1XU70; by sequence model)
- Proteus mirabilis (strain HI4320): rlmD, 23S rRNA (uracil(1939)-C(5))-methyltransferase RlmD (B4EUF2; by sequence model)
- Pseudoalteromonas translucida (strain TAC 125): rlmD, 23S rRNA (uracil(1939)-C(5))-methyltransferase RlmD (Q3IDM6; by sequence model)
- Pseudomonas aeruginosa (strain ATCC 15692 / DSM 22644 / CIP 104116 / JCM 14847 / LMG 12228 / 1C / PRS 101 / PAO1): rlmD, 23S rRNA (uracil(1939)-C(5))-methyltransferase RlmD (Q9I525; by sequence model)
- Pseudomonas aeruginosa (strain UCBPP-PA14): rlmD, 23S rRNA (uracil(1939)-C(5))-methyltransferase RlmD (Q02I93; by sequence model)
- Pseudomonas entomophila (strain DSM 28517 / CCUG 61470 / CECT 7985 / L48): rlmD, 23S rRNA (uracil(1939)-C(5))-methyltransferase RlmD (Q1IDL9; by sequence model)
- Pseudomonas fluorescens (strain ATCC BAA-477 / NRRL B-23932 / Pf-5): rlmD, 23S rRNA (uracil(1939)-C(5))-methyltransferase RlmD (Q4K898; by sequence model)
- Pseudomonas fluorescens (strain Pf0-1): rlmD, 23S rRNA (uracil(1939)-C(5))-methyltransferase RlmD (Q3K8E9; by sequence model)
- Pseudomonas putida (strain ATCC 47054 / DSM 6125 / CFBP 8728 / NCIMB 11950 / KT2440): rlmD, 23S rRNA (uracil(1939)-C(5))-methyltransferase RlmD (Q88MB9; by sequence model)
- Pseudomonas savastanoi pv. phaseolicola (strain 1448A / Race 6) (Pseudomonas syringae pv. phaseolicola (strain 1448A / Race 6)): rlmD, 23S rRNA (uracil(1939)-C(5))-methyltransferase RlmD (Q48FH7; by sequence model)
- Pseudomonas syringae pv. syringae (strain B728a): rlmD, 23S rRNA (uracil(1939)-C(5))-methyltransferase RlmD (Q4ZQ44; by sequence model)
- Pseudomonas syringae pv. tomato (strain ATCC BAA-871 / DC3000): rlmD, 23S rRNA (uracil(1939)-C(5))-methyltransferase RlmD (Q885Y8; by sequence model)
- Psychrobacter arcticus (strain DSM 17307 / VKM B-2377 / 273-4): rlmD, 23S rRNA (uracil(1939)-C(5))-methyltransferase RlmD (Q4FUU5; by sequence model)
- Psychrobacter cryohalolentis (strain ATCC BAA-1226 / DSM 17306 / VKM B-2378 / K5): rlmD, 23S rRNA (uracil(1939)-C(5))-methyltransferase RlmD (Q1QDU2; by sequence model)
- Psychromonas ingrahamii (strain DSM 17664 / CCUG 51855 / 37): rlmD, 23S rRNA (uracil(1939)-C(5))-methyltransferase RlmD (A1SSB8; by sequence model)
- Ralstonia nicotianae (strain ATCC BAA-1114 / GMI1000) (Ralstonia solanacearum): rlmD, 23S rRNA (uracil(1939)-C(5))-methyltransferase RlmD (Q8Y035; by sequence model)
- Ralstonia pickettii (strain 12J): rlmD, 23S rRNA (uracil(1939)-C(5))-methyltransferase RlmD (B2U9U3; by sequence model)
- Rubrivivax gelatinosus (strain NBRC 100245 / IL144): rlmD, 23S rRNA (uracil(1939)-C(5))-methyltransferase RlmD (Q9JP88; by sequence model)
- Salmonella choleraesuis (strain SC-B67): rlmD, 23S rRNA (uracil(1939)-C(5))-methyltransferase RlmD (Q57KF9; by sequence model)
- Salmonella paratyphi A (strain ATCC 9150 / SARB42): rlmD, 23S rRNA (uracil(1939)-C(5))-methyltransferase RlmD (Q5PEJ4; by sequence model)
- Salmonella typhi: rlmD, 23S rRNA (uracil(1939)-C(5))-methyltransferase RlmD (Q8Z446; by sequence model)
- Salmonella typhimurium (strain LT2 / SGSC1412 / ATCC 700720): rlmD, 23S rRNA (uracil(1939)-C(5))-methyltransferase RlmD (Q8ZME1; by sequence model)
- Shewanella amazonensis (strain ATCC BAA-1098 / SB2B): rlmD, 23S rRNA (uracil(1939)-C(5))-methyltransferase RlmD (A1S4D3; by sequence model)
- Shewanella baltica (strain OS155 / ATCC BAA-1091): rlmD, 23S rRNA (uracil(1939)-C(5))-methyltransferase RlmD (A3D7B5; by sequence model)
- Shewanella baltica (strain OS185): rlmD, 23S rRNA (uracil(1939)-C(5))-methyltransferase RlmD (A6WR37; by sequence model)
- Shewanella baltica (strain OS195): rlmD, 23S rRNA (uracil(1939)-C(5))-methyltransferase RlmD (A9KYI1; by sequence model)
- Shewanella baltica (strain OS223): rlmD, 23S rRNA (uracil(1939)-C(5))-methyltransferase RlmD (B8E8S1; by sequence model)
- Shewanella denitrificans (strain OS217 / ATCC BAA-1090 / DSM 15013): rlmD, 23S rRNA (uracil(1939)-C(5))-methyltransferase RlmD (Q12PZ8; by sequence model)
- Shewanella frigidimarina (strain NCIMB 400): rlmD, 23S rRNA (uracil(1939)-C(5))-methyltransferase RlmD (Q086B4; by sequence model)
- Shewanella halifaxensis (strain HAW-EB4): rlmD, 23S rRNA (uracil(1939)-C(5))-methyltransferase RlmD (B0TK00; by sequence model)
- Shewanella oneidensis (strain ATCC 700550 / JCM 31522 / CIP 106686 / LMG 19005 / NCIMB 14063 / MR-1): rlmD, 23S rRNA (uracil(1939)-C(5))-methyltransferase RlmD (Q8EBQ3; by sequence model)
- Shewanella pealeana (strain ATCC 700345 / ANG-SQ1): rlmD, 23S rRNA (uracil(1939)-C(5))-methyltransferase RlmD (A8H1S1; by sequence model)
- Shewanella piezotolerans (strain WP3 / JCM 13877): rlmD, 23S rRNA (uracil(1939)-C(5))-methyltransferase RlmD (B8CJP2; by sequence model)
- Shewanella putrefaciens (strain CN-32 / ATCC BAA-453): rlmD, 23S rRNA (uracil(1939)-C(5))-methyltransferase RlmD (A4Y952; by sequence model)
- Shewanella sediminis (strain HAW-EB3): rlmD, 23S rRNA (uracil(1939)-C(5))-methyltransferase RlmD (A8FSS4; by sequence model)
- Shewanella sp. (strain ANA-3): rlmD, 23S rRNA (uracil(1939)-C(5))-methyltransferase RlmD (A0KU76; by sequence model)
- Shewanella sp. (strain MR-4): rlmD, 23S rRNA (uracil(1939)-C(5))-methyltransferase RlmD (Q0HL77; by sequence model)
- Shewanella sp. (strain MR-7): rlmD, 23S rRNA (uracil(1939)-C(5))-methyltransferase RlmD (Q0HXI0; by sequence model)
- Shewanella sp. (strain W3-18-1): rlmD, 23S rRNA (uracil(1939)-C(5))-methyltransferase RlmD (A1RHE4; by sequence model)
- Shewanella woodyi (strain ATCC 51908 / MS32): rlmD, 23S rRNA (uracil(1939)-C(5))-methyltransferase RlmD (B1KPU0; by sequence model)
- Shigella boydii serotype 4 (strain Sb227): rlmD, 23S rRNA (uracil(1939)-C(5))-methyltransferase RlmD (Q31XK5; by sequence model)
- Shigella dysenteriae serotype 1 (strain Sd197): rlmD, 23S rRNA (uracil(1939)-C(5))-methyltransferase RlmD (Q32CD0; by sequence model)
- Shigella flexneri: rlmD, 23S rRNA (uracil(1939)-C(5))-methyltransferase RlmD (Q83QD5; by sequence model)
- Shigella flexneri serotype 5b (strain 8401): rlmD, 23S rRNA (uracil(1939)-C(5))-methyltransferase RlmD (Q0T1Q1; by sequence model)
- Shigella sonnei (strain Ss046): rlmD, 23S rRNA (uracil(1939)-C(5))-methyltransferase RlmD (Q3YY71; by sequence model)
- Stenotrophomonas maltophilia (strain K279a): rlmD, 23S rRNA (uracil(1939)-C(5))-methyltransferase RlmD (B2FPX2; by sequence model)
- Stenotrophomonas maltophilia (strain R551-3): rlmD, 23S rRNA (uracil(1939)-C(5))-methyltransferase RlmD (B4SRK6; by sequence model)
- Thiobacillus denitrificans (strain ATCC 25259 / T1): rlmD, 23S rRNA (uracil(1939)-C(5))-methyltransferase RlmD (Q3SK67; by sequence model)
- Tolumonas auensis (strain DSM 9187 / NBRC 110442 / TA 4): rlmD, 23S rRNA (uracil(1939)-C(5))-methyltransferase RlmD (C4LBR5; by sequence model)
- Verminephrobacter eiseniae (strain EF01-2): rlmD, 23S rRNA (uracil(1939)-C(5))-methyltransferase RlmD (A1WME3; by sequence model)
- Vesicomyosocius okutanii subsp. Calyptogena okutanii (strain HA): rlmD, 23S rRNA (uracil(1939)-C(5))-methyltransferase RlmD (A5CXB2; by sequence model)
- Vibrio atlanticus (strain LGP32) (Vibrio splendidus (strain Mel32)): rlmD, 23S rRNA (uracil(1939)-C(5))-methyltransferase RlmD (B7VK72; by sequence model)
- Vibrio campbellii (strain ATCC BAA-1116): rlmD, 23S rRNA (uracil(1939)-C(5))-methyltransferase RlmD (A7MTS9; by sequence model)
- Vibrio cholerae serotype O1 (strain ATCC 39315 / El Tor Inaba N16961): rlmD, 23S rRNA (uracil(1939)-C(5))-methyltransferase RlmD (Q9KPC1; by sequence model)
- Vibrio cholerae serotype O1 (strain ATCC 39541 / Classical Ogawa 395 / O395): rlmD, 23S rRNA (uracil(1939)-C(5))-methyltransferase RlmD (A5F5I8; by sequence model)
- Vibrio cholerae serotype O1 (strain M66-2): rlmD, 23S rRNA (uracil(1939)-C(5))-methyltransferase RlmD (C3LQZ5; by sequence model)
- Vibrio parahaemolyticus serotype O3:K6 (strain RIMD 2210633): rlmD, 23S rRNA (uracil(1939)-C(5))-methyltransferase RlmD (Q87LP5; by sequence model)
- Vibrio vulnificus (strain CMCP6): rlmD, 23S rRNA (uracil(1939)-C(5))-methyltransferase RlmD (Q8DC67; by sequence model)
- Vibrio vulnificus (strain YJ016): rlmD, 23S rRNA (uracil(1939)-C(5))-methyltransferase RlmD (Q7MHP7; by sequence model)
- Xanthomonas campestris pv. campestris (strain 8004): rlmD, 23S rRNA (uracil(1939)-C(5))-methyltransferase RlmD (Q4USG1; by sequence model)
- Xanthomonas campestris pv. campestris (strain ATCC 33913 / DSM 3586 / NCPPB 528 / LMG 568 / P 25): rlmD, 23S rRNA (uracil(1939)-C(5))-methyltransferase RlmD (Q8PB48; by sequence model)
- Xanthomonas citri pv. citri (strain 306): rlmD, 23S rRNA (uracil(1939)-C(5))-methyltransferase RlmD (Q8PMU6; by sequence model)
- Xanthomonas euvesicatoria pv. vesicatoria (strain 85-10) (Xanthomonas campestris pv. vesicatoria): rlmD, 23S rRNA (uracil(1939)-C(5))-methyltransferase RlmD (Q3BVV1; by sequence model)
- Xanthomonas oryzae pv. oryzae (strain KACC10331 / KXO85): rlmD, 23S rRNA (uracil(1939)-C(5))-methyltransferase RlmD (Q5H1Q8; by sequence model)
- Xanthomonas oryzae pv. oryzae (strain MAFF 311018): rlmD, 23S rRNA (uracil(1939)-C(5))-methyltransferase RlmD (Q2P4L7; by sequence model)
- Xylella fastidiosa (strain 9a5c): rlmD, 23S rRNA (uracil(1939)-C(5))-methyltransferase RlmD (Q9PAY7; by sequence model)
- Xylella fastidiosa (strain Temecula1 / ATCC 700964): rlmD, 23S rRNA (uracil(1939)-C(5))-methyltransferase RlmD (Q87BR3; by sequence model)
- Yersinia enterocolitica serotype O:8 / biotype 1B (strain NCTC 13174 / 8081): rlmD, 23S rRNA (uracil(1939)-C(5))-methyltransferase RlmD (A1JJR0; by sequence model)

Literature: PMID:12907714, PMID:15016356, PMID:11779873
